GltC regulon
Bacillus amyloliquefaciens FZB42, RegPrecise 3

Biological process: Glutamate metabolism
Effector: Glutamate; 2-oxoglutarate; RocG, glutamate dehydrogenase
Regulator family: LysR
Regulator locus tag: RBAM_018630
Regulog: GltC - Bacillales
Regulator type: Transcription factor
Regulation mode: activator
Size: 3 genes in 2 operons
Method: comparative genomics reconstruction; positions are relative to the first gene's start codon

Regulated operons:
Operon gltC
  Sites: ATATATAATTTAGAT at -54 (score 5.3); ATCTCAAAATGAGAT at -32 (score 5.2)
  gltC (RBAM_018630): Transcription activator of glutamate synthase, LysR family
Operon gltA-gltB
  Sites: ATCTCATTTTGAGAT at -128 (score 5.2); ATCTAAATTATATAT at -106 (score 5.3)
  gltA (RBAM_018620): Glutamate synthase [NADPH] large chain (EC 1.4.1.13)
  gltB (RBAM_018610): Glutamate synthase [NADPH] small chain (EC 1.4.1.13)
